3,4-Dihydroxyphenylacetic Acid
organism not stated, Comparative Toxicogenomics Database, MeSH D015102

Interactions in context:
- NTS protein results in increased abundance of 3,4-Dihydroxyphenylacetic Acid (PMID 6682440)
